FAM110B (Homo sapiens): relations recorded in Comparative Toxicogenomics Database
Pathway Commons computed the links between genes from records about chemicals. Many just mean that two genes share a chemical or a treatment in the cited papers.

FAM110B has its expression controlled by NOG [PMID 27188386]; PPARA [PMID 19710929].
FAM110B is affected by (-)-epigallocatechin 3-gallate [PMID 22079256]; 17beta-estradiol [PMID 19619570]; 17beta-hydroxy-5alpha-androstan-3-one [PMID 29581250]; 2,3,7,8-tetrachlorodibenzodioxine [PMID 19619570, 20106945, 21632981, 33387578, 34747641]; 4,4'-sulfonyldiphenol [PMID 31601247]; Arsenic Trioxide [PMID 15761015]; Copper [PMID 20971185]; Enterolactone [PMID 19167446]; FR900359 [PMID 37730182]; N(alpha)-methyl-L-tryptophan [PMID 31054353]; Resveratrol [PMID 19167446]; afimoxifene [PMID 21233418]; aflatoxin B1 [PMID 27153756]; all-trans-retinoic acid [PMID 21934132]; atrazine [PMID 22378314]; benzo[a]pyrene [PMID 20106945, 21632981, 27901495, 32234424]; chromium(6+) [PMID 30690063]; cisplatin [PMID 27392435]; coumestrol [PMID 19167446]; cyclosporin A [PMID 20106945]; dorsomorphin [PMID 27188386]; estrogen [PMID 21233418]; formaldehyde [PMID 23649840]; fulvestrant [PMID 31601247]; leflunomide [PMID 28988120].
FAM110B is affected by melphalan [PMID 22363485]; panobinostat [PMID 27188386]; paracetamol [PMID 25704631, 29067470]; phenylmercury acetate [PMID 26272509, 27188386]; pirinixic acid [PMID 19710929]; potassium chromate [PMID 22079256, 22714537]; quercetin [PMID 21632981]; silicon dioxide [PMID 23806026]; sodium arsenite [PMID 22714537]; tert-butyl hydroperoxide [PMID 29432895]; trichostatin A [PMID 24935251, 26272509, 27188386]; valproic acid [PMID 23179753, 24383497, 25979313, 26272509, 27188386].